MNXR143353: RE3521

Reaction: (5Z,9E,14Z)-(8xi,11R,12S)-11,12-Epoxy-8-hydroxyicosa-5,9,14-trienoic acid + glutathione = H(+) + (11S,15S)-dihydroxy-14(R)-S-glutathionyl-(5Z,8Z,12E)-eicosatrienoate
Mass and charge balanced.
Compounds:
- (5Z,9E,14Z)-(8xi,11R,12S)-11,12-Epoxy-8-hydroxyicosa-5,9,14-trienoic acid (MNXM1106147; keggC:C04849), C20H32O4, charge 0, SMILES CCCCC/C=C\CC1O[C@H]1/C=C/C(O)C/C=C\CCCC(=O)O
- glutathione (MNXM490899; chebi:57925), C10H16N3O6S, charge -1, SMILES [NH3+][C@@H](CCC(=O)N[C@@H](CS)C(=O)NCC(=O)[O-])C(=O)[O-]
- H(+) (MNXM1; mnx:PROTON), H, charge 1, SMILES [H+]
- (11S,15S)-dihydroxy-14(R)-S-glutathionyl-(5Z,8Z,12E)-eicosatrienoate (MNXM730712; chebi:132200), C30H47N3O10S, charge -2, SMILES CCCCC[C@H](O)[C@@H](/C=C/[C@@H](O)C/C=C\C/C=C\CCCC(=O)[O-])SC[C@H](NC(=O)CC[C@H]([NH3+])C(=O)[O-])C(=O)NCC(=O)[O-]

The same reaction in each source database:
- BiGG RE3521C (RE3521): Hepoxilin A3-C = Reduced glutathione + (5Z,9E,14Z)-(8xi,11R,12S)-11,12-epoxy-8-hydroxyicosa-5,9,14-trienoate
- BiGG RE3521M (RE3521): Hepoxilin A3-C = Reduced glutathione + (5Z,9E,14Z)-(8xi,11R,12S)-11,12-epoxy-8-hydroxyicosa-5,9,14-trienoate
- BiGG RE3521R (RE3521): Hepoxilin A3-C = Reduced glutathione + (5Z,9E,14Z)-(8xi,11R,12S)-11,12-epoxy-8-hydroxyicosa-5,9,14-trienoate
- BiGG RE3521X (RE3521): Hepoxilin A3-C = (5Z,9E,14Z)-(8xi,11R,12S)-11,12-epoxy-8-hydroxyicosa-5,9,14-trienoate + Reduced glutathione
